A lipid-related gene of Homo sapiens (LIPID MAPS Proteome Database).

EC Number: 3.1.4.4
Summary: This gene encodes a phosphatidylcholine-specific phospholipase which catalyzes the hydrolysis of phosphatidylcholine in order to yield phosphatidic acid and choline. The enzyme may play a role in signal transduction and subcellular trafficking. Alternative splicing results in multiple transcript variants with both catalytic and regulatory properties. [provided by RefSeq, Sep 2011]
Catalytic Activity: A phosphatidylcholine + H(2)O = choline + a phosphatidate.
Enzyme Regulation: Stimulated by phosphatidylinositol 4,5- bisphosphate and phosphatidylinositol 3,4,5-trisphosphate, activated by the phosphokinase C-alpha, by the ADP-ribosylation factor-1 (ARF-1), and to a lesser extent by GTP-binding proteins: RHO A, RAC-1 and CDC42. Inhibited by oleate.
Function: Implicated as a critical step in numerous cellular pathways, including signal transduction, membrane trafficking, and the regulation of mitosis. May be involved in the regulation of perinuclear intravesicular membrane traffic (By similarity).
Similarity: Belongs to the phospholipase D family.
Similarity: Contains 1 PH domain.
Similarity: Contains 1 PX (phox homology) domain.
Similarity: Contains 2 PLD phosphodiesterase domains.
Subcellular Location: Cytoplasm, perinuclear region . Endoplasmic reticulum membrane ; Lipid-anchor {ECO
Subunit: Interacts with PIP5K1B.
Tissue Specificity: Expressed abundantly in the pancreas and heart and at high levels in brain, placenta, spleen, uterus and small intestine.
KEGG pathways: cAMP signaling pathway; Glutamatergic synapse; Ras signaling pathway
GO function: N-acylphosphatidylethanolamine-specific phospholipase D activity (IEA); phosphatidylinositol binding (IEA); phospholipase D activity (TAS)
GO process: chemotaxis (TAS); defense response to Gram-positive bacterium (IEA); glycerophospholipid biosynthetic process (TAS); lipid catabolic process (IEA); phosphatidic acid biosynthetic process (TAS); phosphatidylglycerol biosynthetic process (TAS); phospholipid metabolic process (TAS); Ras protein signal transduction (TAS); small GTPase mediated signal transduction (TAS); small molecule metabolic process (TAS)
GO component: endoplasmic reticulum membrane (TAS); endosome (IDA); Golgi apparatus (IDA); lysosomal membrane (IDA); membrane (IDA)
Domains: Phospholipase D family; Phospholipase D, eukaryota; Phospholipase D-like domain; Phospholipase D/Transphosphatidylase; Phox homologous domain; Pleckstrin homology domain; Pleckstrin homology-like domain

This is PLD1, phospholipase D1, phosphatidylcholine-specific (Homo sapiens).